Organism: Escherichia coli K-12 MG1655
Source: RegulonDB 14.5
Location: 2212243-2214644, reverse strand
Promoter sequences: the transcription start is the capital letter

Genes in order:
1. btsS (b2126): high-affinity pyruvate receptor
2. btsR (b2125): DNA-binding transcriptional dual regulator BtsR

Transcription units:
- btsS, btsR. Weak evidence, PMID 22685278.

Operon: btsSR
